LEF/TCF-BETA CATENIN (TCF-BETA CATENIN)
Signalling relations curated in SPIKE. Organism: Homo sapiens.

- Complex with members: CTNNB1, LEF/TCFs
- Upstream: CALCOCO1 activates (+) LEF/TCF-BETA CATENIN by physical interaction, acting on LEF/TCFs [Yang 2008, PMID 18218142]
- Upstream: CDH1 inhibits (-) LEF/TCF-BETA CATENIN by physical interaction, acting on CTNNB1 [Orsulic 1999, PMID 10085258]
- Upstream: JUN activates (+) LEF/TCF-BETA CATENIN by physical interaction, acting on CTNNB1 [Gan 2008, PMID 18347071]
- Upstream: TLE5 activates (+) LEF/TCF-BETA CATENIN by transcription regulation, acting on CTNNB1 [Beagle 2010, PMID 20676368]
- Upstream: NLK inhibits (-) LEF/TCF-BETA CATENIN by phosphorylation, acting on TCF7L2 [Yasuda 2003, PMID 12901858]
- Upstream: SOX4 activates (+) LEF/TCF-BETA CATENIN by physical interaction, acting on TCF7L2 [Sinner 2007, PMID 17875931]
- Upstream: SOX17 inhibits (-) LEF/TCF-BETA CATENIN by physical interaction, acting on TCF7L2 [Sinner 2007, PMID 17875931]
- Upstream: SMAD2 activates (+) LEF/TCF-BETA CATENIN by physical interaction, acting on TCF7L2 [Lei 2004, PMID 15292219]
- Upstream: SMAD3 activates (+) LEF/TCF-BETA CATENIN by physical interaction, acting on TCF7L2 [Lei 2004, PMID 15292219]
- Upstream: APC inhibits (-) LEF/TCF-BETA CATENIN by physical interaction, acting on CTNNB1 [Korinek 1997, PMID 9065401]
- Downstream: LEF/TCF-BETA CATENIN activates (+) IGF2BP1 by transcription regulation [Yang 2008, PMID 19106159]
- Downstream: LEF/TCF-BETA CATENIN activates (+) CCND1 by transcription regulation [Komiya 2008, PMID 19279717] [Hwang 2010, PMID 21056029]
- Downstream: LEF/TCF-BETA CATENIN activates (+) MMP1 by transcription regulation [Jean 2009, PMID 19336574]
- Downstream: LEF/TCF-BETA CATENIN activates (+) MYC by transcription regulation [Lim 2006, PMID 17132729]
- Downstream: LEF/TCF-BETA CATENIN activates (+) SNAI2 by transcription regulation [Lambertini 2010, PMID 20128911]
- Downstream: LEF/TCF-BETA CATENIN activates (+) SMAD2 by physical interaction [Lei 2004, PMID 15292219]
- Downstream: LEF/TCF-BETA CATENIN activates (+) SMAD3 by physical interaction [Lei 2004, PMID 15292219]